Automatic matches of the figure's words to Homo sapiens gene names (unchecked): CYP2C19, MT1E, MT1G, TUBGCP2

Caption: PPI network and module analysis of HCC. (a) PPI network of all DEGs via the information of the STRING protein query with a maximum number of interactors ≤ 5, confidence score ≥ 0.4 which consists of 88 nodes and 112 edges based on STRING database. The top 10 DEGs with high degree of connectivity were selected as the hub genes of HCC. (b-d) PPI networks of Module 1–3. The top three gene modules were significantly enriched in metabolic pathways, mineral absorption, and cell cycle, respectively.
Paper: CDK1-PLK1/SGOL2/ANLN pathway mediating abnormal cell division in cell cycle may be a critical process in hepatocellular carcinoma. Ling Li, et al. Cell Cycle. 2020;19(10):1236-1252. PMC7217380, F2
Pathway figure: PPI network and module analysis of HCC
